Reaction: (S)-Coclaurine <=> (S)-6-O-Methylnorlaudanosoline
KEGG reaction R08456

## Equation
(S)-Coclaurine <=> (S)-6-O-Methylnorlaudanosoline

## Compounds
  (S)-Coclaurine (C06161, C17H19NO3)
  (S)-6-O-Methylnorlaudanosoline (C06517, C17H19NO4)

## Pathways
  Isoquinoline alkaloid biosynthesis (map00950)

## Comment
  multi-step reaction
  incomplete reaction
